2,4,6-trinitrotoluene degradation (part 1 of 2)

Organisms with evidence: Arabidopsis thaliana
Source: PlantCyc 17.0

Steps (part 1 of 2):
1. 2,4,6-trinitrotoluene + NADPH + H+ => 4-nitroso-2,6-dinitrotoluene + H2O + NADP+ (EC 1.7.99; RXN-9746)
   no enzyme is linked to this step in the database
2. 4-nitroso-2,6-dinitrotoluene + NADPH + H+ => 4-hydroxylamino-2,6-dinitrotoluene + NADP+ (EC 1.7.99; RXN-9747)
   no enzyme is linked to this step in the database
3. 4-hydroxylamino-2,6-dinitrotoluene + a reduced two electron carrier + H+ => 4-amino-2,6-dinitrotoluene + H2O + an oxidized electron carrier (EC 1.7.99; RXN-9750)
   no enzyme is linked to this step in the database
4. UDP-α-D-glucose + 4-amino-2,6-dinitrotoluene => 4-amino-2,6-dinitrotoluene glucoside + UDP + 2 H+ (EC 2.4.1; RXN-9751)
   enzyme: UDP-glucosyl transferase [Arabidopsis thaliana], encoded by UGT73B4 (AT2G15490), UGT73B5 (AT2G15480)
   enzyme: UDP-glucosyl transferase [Arabidopsis thaliana], encoded by AT1G05680; evidence: PMID 20798329, 18702669. Note: The UGT74E2 enzyme is a member of the group L class of glycosyltransferases found in Arabidopsis. Two other members of this family have been shown to conjugate glucose to phytohormones. UGT74E2 was tested against a number of different hormones, including indole-3-acetate and 2-cis-abscisate, but it showed a strong preference for the auxin indole-3-butyrate (IBA) based on in vitro assays. Furthermore, levels of IBA and indole-3-butyryl-glucose were up-regulated in plants over-expressing this enzyme demonstrating an endogenous role for UGT74E2 in IBA metabolism. The transcript and protein levels for this enzyme are significantly elevated in response to hydrogen peroxide, suggesting that this enzyme may play a role in mediating crosstalk between ROS (reactive oxygen species) and auxin signaling pathways in plants. Plants over-expressing UGT74E2 have increased tolerance to several stresses including elevated levels of NaCl and drought. These plants also have hypersensitivity to 2-cis-abscisate in assays of seed germination and early seedling development. UGT74E2 has also been shown to be active against several metabolites produced from the breakdown of the synthetic pollutant and explosive 4-amino-2,6-dinitrotoluene (TNT). Although this does not represent an endogenous activity of the enzyme, it does suggest that UGT74E2 and other glycosyltransferases could play a role in the phytoremediation of dangerous substances.
   enzyme: UDP-glucosyl transferase [Arabidopsis thaliana], encoded by UGT73C1 (AT2G36750); evidence: PMID 15342621. Note: The UDP glycosyltransferase (UGT) encoded by the Arabidopsis UGT73C1 catalyzes the formation of O-glucosides. The activity of enzyme was tested on a variety of cytokinins. Two interesting characteristics emerged from that study: i) in contrast to cytokinin-O-glycosyltransferases from other species [PMID 11331778, 12644686], recombinant Arabidopsis UGT73C1 catalyzes the glucosylation of both trans- and cis-zeatin (albeit with much lesser efficiency that UGT85A1); and ii) unlike UGT85A1, the activity of which was abolished by the 9-N-glucosylation of dihydrozeatin, UGT73C1 catalyzes the O-glucosylation of dihydrozeatin-9-N-glc better than other cytokinins, implying that, for this enzyme, glucosylation at one site of the cytokinin improves secondary glucosylations.
   enzyme: UDP-glucosyl transferase [Arabidopsis thaliana], encoded by UGT73B2 (AT4G34135); evidence: PMID 14697269. Note: The cDNA encoding a flavonol 3-O-glucosyltransferase (AtGT-1) was isolated from Arabidopsis thaliana. Its molecular function of attaching glucose to the 3-O-position of the C-ring was confirmed as recombinant protein expressed in E. coli. However, although the enzyme preferred to glucosylate the 3-O-position of flavonols such as kaempferol, quercetin and isorhamnetin, flavonoids missing the 3-hydroxyl group such as the flavanones eriodictyol and naringenin or the flavones luteolin and apigenin were glucosylated with high efficiency at the 7-O-position of the A-ring. In contrary to the reported substrate specificity of this enzyme another author reported the characterization of an enzyme encoded by the same locus (At4g34135) that has been specific for the 7-O-position (A-ring) of flavonols, flavanones and flavones but also had a lower affinity to glucosylate the 3-O-position (C-ring) of kaempferol and quercetin, eventually also forming the flavonol 3,5-diglucosides. The reversed position preference of the two reported enzymes originating from the same locus remains to be validated but may reflect the low substrate specificity of that glucosyltransferase (UGT73B2). Additional information: The Arabidopsis locus At4g34135 consists of two splice variants (At4g34135.1 and At4g34135.2)
   enzyme: UDP-glucosyl transferase [Arabidopsis thaliana], encoded by UGT73C6 (AT2G36790); evidence: PMID 12900416. Note: Using a functional genomics approach to identify candidate genes in mutant lines of Arabidopsis lacking the commonly found flavonol-3-O-rhamnoside-7-O-rhamnosides, the cDNA encoding UDP-glucose:flavonol-3-O-glycoside-7-O-glucosyltransferase (UGT73C6) was isolated from Arabidopsis thaliana. Its molecular function of attaching a glucosyl residue to the 7-O-position of the flavonols kaempferol, quercetin and their 3-O-glycoside derivatives was confirmed by expressing and characterizing the recombinant protein in E. coli. UGT73C6 expressed a 10 time higher specific activity towards kaempferol/quercetin 3-O-rhamnoside in comparison to the corresponding aglycones. The glycosylation pattern obtained from UGT78D1 mutants and the preference of the 7-O-glucosyltransferase (UGT73C6) for glycosides indicates that the 7-O-glucosylation is the second step in forming the predominant flavonol diglycosides (flavonol 3-O-rhamnoside-7-O-rhamnoside, flavonol 3-O-rhamnoside-7-O-glucoside) present in Arabidopsis.
5. 2,4,6-trinitrotoluene + a reduced two electron carrier => 2-methyl-1,5-dinitro-3-nitrosobenzene + H2O + an oxidized electron carrier (EC 1.7.99; RXN-9741)
   no enzyme is linked to this step in the database
6. 2-methyl-1,5-dinitro-3-nitrosobenzene + a reduced two electron carrier => 2-hydroxylamino-4,6-dinitrotoluene + an oxidized electron carrier (EC 1.7.99; RXN-9742)
   no enzyme is linked to this step in the database
7. 2-hydroxylamino-4,6-dinitrotoluene + a reduced two electron carrier + H+ => 2-amino-4,6-dinitrotoluene + H2O + an oxidized electron carrier (EC 1.7.99; RXN-9744)
   no enzyme is linked to this step in the database
8. UDP-α-D-glucose + 2-amino-4,6-dinitrotoluene => 2-amino-4,6-dinitrotoluene glucoside + UDP + 2 H+ (EC 2.4.1; RXN-9745)
   enzyme: UDP-glucosyl transferase [Arabidopsis thaliana], encoded by UGT73B4 (AT2G15490), UGT73B5 (AT2G15480)
   enzyme: UDP-glucosyl transferase [Arabidopsis thaliana], encoded by AT1G05680; evidence: PMID 20798329, 18702669. Note: The UGT74E2 enzyme is a member of the group L class of glycosyltransferases found in Arabidopsis. Two other members of this family have been shown to conjugate glucose to phytohormones. UGT74E2 was tested against a number of different hormones, including indole-3-acetate and 2-cis-abscisate, but it showed a strong preference for the auxin indole-3-butyrate (IBA) based on in vitro assays. Furthermore, levels of IBA and indole-3-butyryl-glucose were up-regulated in plants over-expressing this enzyme demonstrating an endogenous role for UGT74E2 in IBA metabolism. The transcript and protein levels for this enzyme are significantly elevated in response to hydrogen peroxide, suggesting that this enzyme may play a role in mediating crosstalk between ROS (reactive oxygen species) and auxin signaling pathways in plants. Plants over-expressing UGT74E2 have increased tolerance to several stresses including elevated levels of NaCl and drought. These plants also have hypersensitivity to 2-cis-abscisate in assays of seed germination and early seedling development. UGT74E2 has also been shown to be active against several metabolites produced from the breakdown of the synthetic pollutant and explosive 4-amino-2,6-dinitrotoluene (TNT). Although this does not represent an endogenous activity of the enzyme, it does suggest that UGT74E2 and other glycosyltransferases could play a role in the phytoremediation of dangerous substances.
   enzyme: UDP-glucosyl transferase [Arabidopsis thaliana], encoded by UGT73C1 (AT2G36750); evidence: PMID 15342621. Note: The UDP glycosyltransferase (UGT) encoded by the Arabidopsis UGT73C1 catalyzes the formation of O-glucosides. The activity of enzyme was tested on a variety of cytokinins. Two interesting characteristics emerged from that study: i) in contrast to cytokinin-O-glycosyltransferases from other species [PMID 11331778, 12644686], recombinant Arabidopsis UGT73C1 catalyzes the glucosylation of both trans- and cis-zeatin (albeit with much lesser efficiency that UGT85A1); and ii) unlike UGT85A1, the activity of which was abolished by the 9-N-glucosylation of dihydrozeatin, UGT73C1 catalyzes the O-glucosylation of dihydrozeatin-9-N-glc better than other cytokinins, implying that, for this enzyme, glucosylation at one site of the cytokinin improves secondary glucosylations.
   enzyme: UDP-glucosyl transferase [Arabidopsis thaliana], encoded by UGT73B2 (AT4G34135); evidence: PMID 14697269. Note: The cDNA encoding a flavonol 3-O-glucosyltransferase (AtGT-1) was isolated from Arabidopsis thaliana. Its molecular function of attaching glucose to the 3-O-position of the C-ring was confirmed as recombinant protein expressed in E. coli. However, although the enzyme preferred to glucosylate the 3-O-position of flavonols such as kaempferol, quercetin and isorhamnetin, flavonoids missing the 3-hydroxyl group such as the flavanones eriodictyol and naringenin or the flavones luteolin and apigenin were glucosylated with high efficiency at the 7-O-position of the A-ring. In contrary to the reported substrate specificity of this enzyme another author reported the characterization of an enzyme encoded by the same locus (At4g34135) that has been specific for the 7-O-position (A-ring) of flavonols, flavanones and flavones but also had a lower affinity to glucosylate the 3-O-position (C-ring) of kaempferol and quercetin, eventually also forming the flavonol 3,5-diglucosides. The reversed position preference of the two reported enzymes originating from the same locus remains to be validated but may reflect the low substrate specificity of that glucosyltransferase (UGT73B2). Additional information: The Arabidopsis locus At4g34135 consists of two splice variants (At4g34135.1 and At4g34135.2)
   enzyme: UDP-glucosyl transferase [Arabidopsis thaliana], encoded by UGT73C6 (AT2G36790); evidence: PMID 12900416. Note: Using a functional genomics approach to identify candidate genes in mutant lines of Arabidopsis lacking the commonly found flavonol-3-O-rhamnoside-7-O-rhamnosides, the cDNA encoding UDP-glucose:flavonol-3-O-glycoside-7-O-glucosyltransferase (UGT73C6) was isolated from Arabidopsis thaliana. Its molecular function of attaching a glucosyl residue to the 7-O-position of the flavonols kaempferol, quercetin and their 3-O-glycoside derivatives was confirmed by expressing and characterizing the recombinant protein in E. coli. UGT73C6 expressed a 10 time higher specific activity towards kaempferol/quercetin 3-O-rhamnoside in comparison to the corresponding aglycones. The glycosylation pattern obtained from UGT78D1 mutants and the preference of the 7-O-glucosyltransferase (UGT73C6) for glycosides indicates that the 7-O-glucosylation is the second step in forming the predominant flavonol diglycosides (flavonol 3-O-rhamnoside-7-O-rhamnoside, flavonol 3-O-rhamnoside-7-O-glucoside) present in Arabidopsis.
9. UDP-α-D-glucose + 2-hydroxylamino-4,6-dinitrotoluene => 2-hydroxylamino-4,6-dinitrotoluene-C3-glucoside + UDP + H+ (EC 2.4.1; RXN-9752)
   enzyme: UDP-glucosyl transferase [Arabidopsis thaliana], encoded by UGT73B4 (AT2G15490), UGT73B5 (AT2G15480)
   enzyme: UDP-glucosyl transferase [Arabidopsis thaliana], encoded by AT1G05680; evidence: PMID 20798329, 18702669. Note: The UGT74E2 enzyme is a member of the group L class of glycosyltransferases found in Arabidopsis. Two other members of this family have been shown to conjugate glucose to phytohormones. UGT74E2 was tested against a number of different hormones, including indole-3-acetate and 2-cis-abscisate, but it showed a strong preference for the auxin indole-3-butyrate (IBA) based on in vitro assays. Furthermore, levels of IBA and indole-3-butyryl-glucose were up-regulated in plants over-expressing this enzyme demonstrating an endogenous role for UGT74E2 in IBA metabolism. The transcript and protein levels for this enzyme are significantly elevated in response to hydrogen peroxide, suggesting that this enzyme may play a role in mediating crosstalk between ROS (reactive oxygen species) and auxin signaling pathways in plants. Plants over-expressing UGT74E2 have increased tolerance to several stresses including elevated levels of NaCl and drought. These plants also have hypersensitivity to 2-cis-abscisate in assays of seed germination and early seedling development. UGT74E2 has also been shown to be active against several metabolites produced from the breakdown of the synthetic pollutant and explosive 4-amino-2,6-dinitrotoluene (TNT). Although this does not represent an endogenous activity of the enzyme, it does suggest that UGT74E2 and other glycosyltransferases could play a role in the phytoremediation of dangerous substances.
   enzyme: UDP-glucosyl transferase [Arabidopsis thaliana], encoded by UGT73C1 (AT2G36750); evidence: PMID 15342621. Note: The UDP glycosyltransferase (UGT) encoded by the Arabidopsis UGT73C1 catalyzes the formation of O-glucosides. The activity of enzyme was tested on a variety of cytokinins. Two interesting characteristics emerged from that study: i) in contrast to cytokinin-O-glycosyltransferases from other species [PMID 11331778, 12644686], recombinant Arabidopsis UGT73C1 catalyzes the glucosylation of both trans- and cis-zeatin (albeit with much lesser efficiency that UGT85A1); and ii) unlike UGT85A1, the activity of which was abolished by the 9-N-glucosylation of dihydrozeatin, UGT73C1 catalyzes the O-glucosylation of dihydrozeatin-9-N-glc better than other cytokinins, implying that, for this enzyme, glucosylation at one site of the cytokinin improves secondary glucosylations.
   enzyme: UDP-glucosyl transferase [Arabidopsis thaliana], encoded by UGT73B2 (AT4G34135); evidence: PMID 14697269. Note: The cDNA encoding a flavonol 3-O-glucosyltransferase (AtGT-1) was isolated from Arabidopsis thaliana. Its molecular function of attaching glucose to the 3-O-position of the C-ring was confirmed as recombinant protein expressed in E. coli. However, although the enzyme preferred to glucosylate the 3-O-position of flavonols such as kaempferol, quercetin and isorhamnetin, flavonoids missing the 3-hydroxyl group such as the flavanones eriodictyol and naringenin or the flavones luteolin and apigenin were glucosylated with high efficiency at the 7-O-position of the A-ring. In contrary to the reported substrate specificity of this enzyme another author reported the characterization of an enzyme encoded by the same locus (At4g34135) that has been specific for the 7-O-position (A-ring) of flavonols, flavanones and flavones but also had a lower affinity to glucosylate the 3-O-position (C-ring) of kaempferol and quercetin, eventually also forming the flavonol 3,5-diglucosides. The reversed position preference of the two reported enzymes originating from the same locus remains to be validated but may reflect the low substrate specificity of that glucosyltransferase (UGT73B2). Additional information: The Arabidopsis locus At4g34135 consists of two splice variants (At4g34135.1 and At4g34135.2)
   enzyme: UDP-glucosyl transferase [Arabidopsis thaliana], encoded by UGT73C6 (AT2G36790); evidence: PMID 12900416. Note: Using a functional genomics approach to identify candidate genes in mutant lines of Arabidopsis lacking the commonly found flavonol-3-O-rhamnoside-7-O-rhamnosides, the cDNA encoding UDP-glucose:flavonol-3-O-glycoside-7-O-glucosyltransferase (UGT73C6) was isolated from Arabidopsis thaliana. Its molecular function of attaching a glucosyl residue to the 7-O-position of the flavonols kaempferol, quercetin and their 3-O-glycoside derivatives was confirmed by expressing and characterizing the recombinant protein in E. coli. UGT73C6 expressed a 10 time higher specific activity towards kaempferol/quercetin 3-O-rhamnoside in comparison to the corresponding aglycones. The glycosylation pattern obtained from UGT78D1 mutants and the preference of the 7-O-glucosyltransferase (UGT73C6) for glycosides indicates that the 7-O-glucosylation is the second step in forming the predominant flavonol diglycosides (flavonol 3-O-rhamnoside-7-O-rhamnoside, flavonol 3-O-rhamnoside-7-O-glucoside) present in Arabidopsis.
   follows step 6

Identifier: PWY-6051
Pathway class: Nitrotoluene Degradation
Expected taxonomic range: Viridiplantae
References: PMID 18702669

Summary:
The 2,4,6-trinitrotoluene (TNT), a nitroaromatic explosive, is a highly persistent, organic pollutant, introduced into the environment from the industries involved in the manufacture, packaging, use and decommissioning of explosives. It is a primary target for remediation because of its toxicity (it is a designated class-C carcinogen) and the global extent of environmental contamination. Phytoremidiation is emerging as a viable alternative strategy to the current methods. With their extensive root system, plants have a remarkable ability to extract compounds from their surroundings. Although several studies have investigated the tolerance of plants to TNT and the active uptake of TNT by plant roots has been demonstrated, very little is known about the molecular and biochemical basis of its detoxification in the plants. A recent study has demonstrated the reductive transformation of TNT to give hydroxylaminodinitrotoluene (HADNT), and then aminodinitrotoluene (ADNT) and their glucosides [PMID 18702669].
